Scn9a (MGI:MGI:107636)
Organism: Mus musculus
Type: Gene Ontology causal activity model

Annotated activities:
- Scn9a acts causally upstream of or within behavioral response to pain [PMID 15314237]
- Scn9a acts causally upstream of or within post-embryonic development [PMID 15314237]
- Scn9a acts causally upstream of or within response to toxic substance [PMID 16029194]
- Scn9a acts causally upstream of or within inflammatory response [PMID 15314237]